RALY: innate immunity interactions
Curated in InnateDB. Organism: Homo sapiens.

- BMI1 physically associates with RALY (physical association). coimmunoprecipitation, epithelial cell, prostate gland, PMID 24457600
- EEB physically associates with RALY (physical association). anti bait coimmunoprecipitation, epithelial cell, prostate gland, PMID 24457600
- RNF2 (RING1B) physically associates with RALY (physical association). coimmunoprecipitation, epithelial cell, prostate gland, PMID 24457600